competence protein ComL (comL, PA4545); also called ypiY

Organism: Pseudomonas aeruginosa PAO1
Location: Outer Membrane

Gene Ontology
Component: Gram-negative-bacterium-type cell wall